Organism: Homo sapiens

Regulation collected from pathway and interaction resources:
ADRM1 (Proteasomal ubiquitin receptor ADRM1) activates [this gene product] [BioGRID, HINT, HPRD, IntAct, Lit-BM-17, SPIKE, Wang; PMID 20471946, 35451368, 16501559, 16906146, 16990800, 17139257, 18922472, 19490896, 19615732, 24752541, 25702870, 28442575, 28598414, 30217970, 32857986, 33961781, 21516116, 25416956, 31515488, 26186194, 16713569]
Signalling regulators without a cited paper, each inhibits [this gene product]: SNCA [Wang]
Binding partners, no direction known: ACTR8 [HINT, IntAct; PMID 18922472, 33961781]; HAUS7 [HPRD, Lit-BM-17; PMID 11163772]; INO80E [HINT, IntAct; PMID 18922472, 19615732, 21303910, 33961781]; NFRKB [BioGRID, HINT, HuRI, IntAct, Lit-BM-17; PMID 32351584, 18922472, 19615732, 25702870, 25702872, 33961781, 25416956, 25194926, 26186194]; PAAF1 [HINT, Wang; PMID 19615732, 33961781]; PSMA1 [HINT, Wang; PMID 18922472, 19490896, 35271311]; PSMA2 [HINT, Wang; PMID 18922472, 19490896, 35271311]; PSMA3 [HINT, Wang; PMID 18922472, 19490896, 35271311]; PSMA4 [HINT, Wang; PMID 18922472, 19490896, 35271311]; PSMA5 [HINT, Wang; PMID 18922472, 19490896, 35271311]; PSMA6 [HINT, IntAct, SPIKE, Wang; PMID 16990800, 18922472, 19490896, 35271311]; PSMA7 [HINT, Wang; PMID 18922472, 19490896]; PSMB1 [HINT, Wang; PMID 18922472, 19490896, 35271311]; PSMB2 [HINT, Wang; PMID 18922472, 19490896, 35271311]; PSMB3 [HINT, Wang; PMID 18922472, 19490896, 19615732, 35271311]; PSMB4 [HINT, Wang; PMID 18922472, 19490896, 35271311]; PSMB5 [HINT, Wang; PMID 18922472, 19615732, 35271311]; PSMB6 [HINT, Wang; PMID 18922472, 19615732, 35271311]; PSMB7 [HINT, Wang; PMID 18922472, 19490896, 35271311]; PSMC1 [HINT, Wang; PMID 18922472, 19490896, 19615732, 26496610, 33961781]; PSMC2 [HINT, Wang; PMID 18922472, 19490896, 19615732, 33961781, 35271311]; PSMC3 [HINT, Wang; PMID 18922472, 19490896, 19615732, 33961781, 35271311]; PSMC4 [HINT, Wang; PMID 18922472, 19490896, 19615732, 33961781, 35271311]; PSMC5 [HINT, Wang; PMID 18922472, 19490896, 19615732, 33961781, 35271311]; PSMC6 [HINT, Wang; PMID 18922472, 19490896, 19615732, 33961781, 35271311]; PSMD1 [HINT, Wang; PMID 18922472, 19615732, 33961781, 35271311]; PSMD10 [HINT, Wang; PMID 19490896, 19615732, 33961781, 35271311]; PSMD11 [HINT, Wang; PMID 18922472, 19490896, 19615732, 33961781, 35271311]; PSMD12 [HINT, Wang; PMID 18922472, 19490896, 19615732, 33961781, 35271311]; PSMD13 [HINT, Wang; PMID 18922472, 19490896, 33961781, 35271311]
Binding partners, no direction known: PSMD14 [HINT, Wang; PMID 18922472, 19490896, 19615732, 26496610, 33961781]; PSMD2 [HINT, IntAct, SPIKE, Wang; PMID 16990800, 18922472, 19490896, 19615732, 33961781, 35271311]; PSMD3 [HINT, Wang; PMID 18922472, 19490896, 19615732, 33961781, 35271311]; PSMD4 [HINT, IntAct, SPIKE, Wang; PMID 17139257, 18922472, 19490896, 19615732, 33961781, 35271311]; PSMD6 [HINT, Wang; PMID 18922472, 19490896, 19615732, 33961781, 35271311]; PSMD7 [HINT, Wang; PMID 18922472, 19490896, 19615732, 33961781, 35271311]; PSMD8 [HINT, HPRD, Lit-BM-17, SPIKE, Wang; PMID 11163772, 18922472, 19490896, 19615732, 33961781, 26186194, 16189514]; SEM1 [HINT, Wang; PMID 24811749, 35271311]; SEM1 [HINT, Wang; PMID 24811749, 35271311]; TFPT [HINT, IntAct; PMID 18922472, 19615732, 33961781]; UBE3A [HINT, Wang; PMID 24743594, 33961781]; [this gene product] [BioGRID, HINT, Lit-BM-17, NetPath; PMID 21953935, 21851340, 21995438, 24752541, 25702870, 25702872, 28292943, 18922472, 17052192]

Intercellular roles and location: intracellular
NetPath pathways: Transforming growth factor beta (TGF-beta) receptor
SignaLink pathways: TGF

Target: UCHL5
Identifier: Q9Y5K5
Protein name: Ubiquitin carboxyl-terminal hydrolase isozyme L5